Automatic matches of the figure's words to Homo sapiens gene names (unchecked): AKT3, CTNNB1, WIF1

Caption: Schematic of viral gene expression and putative role of Wnt signaling pathway during BoHV-1 latency-reactivation cycle. Salient features during DEX-induced reactivation from latency and the role that the Wnt signaling pathway plays. For details, see Discussion.
Paper: The Wnt Signaling Pathway Is Differentially Expressed during the Bovine Herpesvirus 1 Latency-Reactivation Cycle: Evidence That Two Protein Kinases Associated with Neuronal Survival, Akt3 and BMPR2, Are Expressed at Higher Levels during Latency. Aspen Workman, et al. J Virol. 2018 Apr 1;92(7):e01937-17. PMC5972910, FIG 11
Pathway figure: Putative role of Wnt signaling pathway during BoHV-1 latency-reactivation cycle
